MNXR181499: alcohol dehydrogenase [NAD(P)+]

Reaction: NADH + (2E)-geranial = (S)-(-)-citronellol + NAD(+)
Not balanced or not checked.
Compounds:
- NADH (MNXM10; chebi:57945), C21H27N7O14P2, charge -2, SMILES NC(=O)C1=CN([C@@H]2O[C@H](COP(=O)([O-])OP(=O)([O-])OC[C@H]3O[C@@H](N4C=NC5=C4N=CN=C5N)[C@H](O)[C@@H]3O)[C@@H](O)[C@H]2O)C=CC1
- (2E)-geranial (MNXM1368412; chebi:16980), C10H16O, charge 0, SMILES CC(C)=CCC/C(C)=C/C=O
- (S)-(-)-citronellol (MNXM1370709; chebi:88), C10H20O, charge 0, SMILES CC(C)=CCC[C@H](C)CCO
- NAD(+) (MNXM8; chebi:57540), C21H26N7O14P2, charge -1, SMILES NC(=O)C1=CC=C[N+]([C@@H]2O[C@H](COP(=O)([O-])OP(=O)([O-])OC[C@H]3O[C@@H](N4C=NC5=C4N=CN=C5N)[C@H](O)[C@@H]3O)[C@@H](O)[C@H]2O)=C1
EC numbers: 1.1.1.71 (alcohol dehydrogenase [NAD(P)(+)])

The same reaction in each source database:
- ModelSEED rxn36173 (alcohol dehydrogenase [NAD(P)+]; ALCOHOL-DEHYDROGENASE-NADP+-RXN.c.metaexp.CPD-7980_GERANIAL_NAD_NADH; alcohol dehydrogenase [NAD(P)]; alcohol:NAD(P)+ oxidoreductase; aldehyde reductase (NADPH/NADH); retinal reductase): NAD + (-)-Citronellol = NADH + 3 H+ + Geranial
